A drug

Properties
* Source: Dioscorea japonica, Dioscorea batatas
* Component: Starch, Glycoprotein, Amino acid, Sterol, Glycan, Choline, Allantoin, Mannan, Diastase, Diosgenin, beta-Sitosterol

Efficacy
* Analeptic

The drug described above: Dioscorea rhizome (JP19)
KEGG drug D06735
Also called: Powdered dioscorea rhizome (JP19)

Classification
* Therapeutic category of drugs in Japan > 5  Crude drugs and Chinese medicine formulations > 51  Crude drugs > 510  Crude drugs > 5100  Crude drugs
* Risk category of Japanese OTC drugs > Third-class OTC drugs > Crude drugs > Dioscorea rhizome
* Traditional Chinese Medicine in Japan > Crude drugs > Drugs for Qi > Drugs for replenishing Qi
* Crude drugs > Monocot plants > Dioscoreaceae (yam family)
* Drugs listed in the Japanese Pharmacopoeia > Crude drugs

Comment
* Dioscoreaceae (yam family) Dioscorea rhizome
* Major component: Diosgenin
* Therapeutic category: 5100
* Product: D06735<JP>

Cross-references
* PubChem: 47208386
